PDAP1 (Homo sapiens): relations recorded in Comparative Toxicogenomics Database
Gene-to-gene relations here were derived automatically, often by joining two papers through a shared chemical. They need not mean that one gene acts on the other.

PDAP1 is affected by 5-fluorouracil [PMID 15585135, 16709241, 16803524]; CGP 52608 [PMID 28238834]; FR900359 [PMID 37730182]; aflatoxin B1 [PMID 22100608]; aristolochic acid A [PMID 33212167]; bisphenol A [PMID 29275510, 33221593, 33296240, 33670352]; butanal [PMID 26079696]; caffeine [PMID 35688186]; choline [PMID 17616785]; doxorubicin [PMID 29803840]; ethyl methanesulfonate [PMID 23649840]; formaldehyde [PMID 23649840]; fragrance [PMID 24768652]; ivermectin [PMID 32959892]; methyl methanesulfonate [PMID 23649840]; progesterone [PMID 16888808]; quinoline [PMID 18645022]; ribonucleotide; rifampicin [PMID 24552687]; tert-butyl hydroperoxide [PMID 15336504]; trichloroethene [PMID 26018768].
PDAP1 is in a complex with RORA.